Organism: Mus musculus
Source: PhosphoSitePlus regulatory sites

Modified sites with a known effect (2):
- S201 phosphorylation: ERASAPQsDEGSDID | process: cell growth, induced; transcription, inhibited | PMID 27588498
- S205 phosphorylation: APQSDEGsDIDSEPD | process: cell growth, induced; transcription, inhibited | PMID 27588498

Protein: Pax3 (paired box 3)
Protein type: DNA-binding; Oncoprotein; Transcription factor
UniProt: P24610
